Hexose metabolism in Plasmodium falciparum

Class: Carbohydrate metabolism

Member: Hexokinase, gene HK, UniProt Q02155, EC 2.7.1.1
  a D-hexose + ATP => a D-hexose 6-phosphate + ADP + H(+) [RHEA:22740]
  D-mannose + ATP => D-mannose 6-phosphate + ADP + H(+) [RHEA:11028]
  D-fructose + ATP => D-fructose 6-phosphate + ADP + H(+) [RHEA:16125]
  D-glucose + ATP => D-glucose 6-phosphate + ADP + H(+) [RHEA:17825]
  Evidence for the pathway: by similarity
